MNXR117436: 15-cis-phytoene desaturase

Reaction: 15-cis-phytoene + plastoquinone-9 = 15,9'-di-cis-phytofluene + plastoquinol-9
Mass and charge balanced.
Compounds:
- 15-cis-phytoene (MNXM1370262; chebi:27787), C40H64, charge 0, SMILES CC(C)=CCC/C(C)=C/CC/C(C)=C/CC/C(C)=C/C=C\C=C(/C)CC/C=C(\C)CC/C=C(\C)CCC=C(C)C
- plastoquinone-9 (MNXM732531; chebi:28377), C53H80O2, charge 0, SMILES CC(C)=CCC/C(C)=C/CC/C(C)=C/CC/C(C)=C/CC/C(C)=C/CC/C(C)=C/CC/C(C)=C/CC/C(C)=C/CC/C(C)=C/CC1=CC(=O)C(C)=C(C)C1=O
- 15,9'-di-cis-phytofluene (MNXM2594; chebi:61990), C40H62, charge 0, SMILES CC(C)=CCC/C(C)=C/CC/C(C)=C\C=C\C(C)=C\C=C/C=C(\C)CC/C=C(\C)CC/C=C(\C)CCC=C(C)C
- plastoquinol-9 (MNXM6387; chebi:28026), C53H82O2, charge 0, SMILES CC(C)=CCC/C(C)=C/CC/C(C)=C/CC/C(C)=C/CC/C(C)=C/CC/C(C)=C/CC/C(C)=C/CC/C(C)=C/CC/C(C)=C/CC1=C(O)C(C)=C(C)C(O)=C1
EC numbers: 1.3.5.5 (15-cis-phytoene desaturase)

The same reaction in each source database:
- MetaCyc RXN-12243 (15-cis-phytoene desaturase; 15-cis-phytoene:plastoquinone oxidoreductase; PDS; phytoene desaturase (ambiguous); plant-type phytoene desaturase): 15-cis-phytoene + a plastoquinone => 15,9'-di-cis-phytofluene + a plastoquinol
- Rhea 30191: plastoquinone-9 + 15-cis-phytoene = 15,9'-di-cis-phytofluene + plastoquinol-9
- ModelSEED rxn22681 (phytoene desaturase (ambiguous); 15-cis-phytoene desaturase; 15-cis-phytoene:plastoquinone oxidoreductase; PDS; RXN-12243.c; plant-type phytoene desaturase): 15-cis-Phytoene + Plastoquinone A = Plastoquinol-9 + 15,9'-dicis-Phytofluene
- ModelSEED rxn28892 (RXNBWI-477.d): 15-cis-Phytoene + Plastoquinone A = Plastoquinol-9 + 15,9'-dicis-phytofluene
- ModelSEED rxn42310 (phytoene desaturase (ambiguous)): 15-cis-Phytoene + PLASTOQUINONE = Plastoquinol-9 + 15,9'-dicis-Phytofluene
